A KEGG ortholog group

## Functional classification
  KEGG Orthology (KO) > Brite Hierarchies > Protein families: genetic information processing > Chromosome and associated proteins
  Chromosome and associated proteins > Eukaryotic type > Centrosome formation proteins > Spindle formation proteins

The ortholog described above: TBCC domain-containing protein 1
KEGG ortholog K16810
Symbol: TBCCD1

## Genes in model organisms
  Homo sapiens (human): TBCCD1
  Mus musculus (house mouse): Tbccd1
  Arabidopsis thaliana (thale cress): AT3G57890
  Rattus norvegicus (rat): Tbccd1
  Danio rerio (zebrafish): tbccd1
  Oryza sativa japonica (Japanese rice): 4328604, 4341531

## References
  Goncalves J et al. TBCCD1, a new centrosomal protein, is required for centrosome and Golgi apparatus positioning. EMBO Rep 11:194-200 (2010) doi:10.1038/embor.2010.5
